4alpha-carboxy-4beta,14alpha-dimethyl-9beta,19-cyclo-5alpha-ergost-24(241)-en-3beta-ol (cpd23617) in ModelSEED biochemistry

formula C31H49O3, charge -1, mass 470.0; SMILES C=C(CC[C@@H](C)[C@H]1CC[C@@]2(C)[C@@H]3CC[C@H]4[C@](C)(C(=O)[O-])[C@@H](O)CC[C@@]45C[C@@]35CC[C@]12C)C(C)C; InChIKey RLRGKMMFFVWPHT-NUYPAGBLSA-M

Synonyms: (3beta,4alpha)-3-hydroxy-24-methylene-9,19-cyclolanostan-28-oic acid; 4alpha-carboxy-4beta,14alpha-dimethyl-9beta,19-cyclo-5alpha-ergost-24(24(1))-en-3beta-ol; 9,19-cyclolanostan-28-oic acid, 3-hydroxy-24-methylene-, (3beta,4alpha)-

MetaCyc CPD-12867; ChEBI 142916

Formed in:
- NADH + O2 + 4alpha-formyl,4beta,14alpha-dimethyl-9beta,19-cyclo-5alpha-ergost-24(241)-en-3beta-ol + FERRICYTOCHROME-B5 <=> H2O + NAD + 4alpha-carboxy-4beta,14alpha-dimethyl-9beta,19-cyclo-5alpha-ergost-24(241)-en-3beta-ol + FERROCYTOCHROME-B5 (rxn22238, EC 1.14.13.-)
- 3 O2 + 5 H+ + 24-Methylenecycloartanol + 6 FERROCYTOCHROME-B5 <=> 4 H2O + 4alpha-carboxy-4beta,14alpha-dimethyl-9beta,19-cyclo-5alpha-ergost-24(241)-en-3beta-ol + 6 FERRICYTOCHROME-B5 (rxn42335, EC 1.14.18.M5)
- O2 + H+ + 4alpha-formyl,4beta,14alpha-dimethyl-9beta,19-cyclo-5alpha-ergost-24(241)-en-3beta-ol + 2 FERROCYTOCHROME-B5 <=> H2O + 4alpha-carboxy-4beta,14alpha-dimethyl-9beta,19-cyclo-5alpha-ergost-24(241)-en-3beta-ol + 2 FERRICYTOCHROME-B5 (rxn44857)
- 3 O2 + 5 H+ + 24-Methylenecycloartanol + 6 Fe(II)-[cytochrome b5] <=> 4 H2O + 4alpha-carboxy-4beta,14alpha-dimethyl-9beta,19-cyclo-5alpha-ergost-24(241)-en-3beta-ol + 6 Fe(III)-[cytochrome b5] (rxn54558)
- O2 + H+ + 4alpha-formyl,4beta,14alpha-dimethyl-9beta,19-cyclo-5alpha-ergost-24(241)-en-3beta-ol + 2 Fe(II)-[cytochrome b5] <=> H2O + 4alpha-carboxy-4beta,14alpha-dimethyl-9beta,19-cyclo-5alpha-ergost-24(241)-en-3beta-ol + 2 Fe(III)-[cytochrome b5] (rxn54564)
Consumed in:
- NAD + 4alpha-carboxy-4beta,14alpha-dimethyl-9beta,19-cyclo-5alpha-ergost-24(241)-en-3beta-ol <=> NADH + CO2 + 3H,19H-cyclopropa[9,10]cyclopenta[a]phenanthrene (rxn22239, EC 1.1.1.-)